Reaction: NAD+ + H2O + Sulfoacetaldehyde <-> NADH + H+ + Sulfoacetate (SABIO-RK)
Pathways: Taurine and hypotaurine metabolism
KEGG Reaction: R06980